MNXR167227: reaction in the MetaNetX namespace

Reaction: malonyl-CoA (MNXM1106093) + (11Z,14Z,17Z,20Z)-hexacosatetraenoyl-CoA (MNXM145935) + H(+) (MNXM1) = CO2 (MNXM13) + (13Z,16Z,19Z,22Z)-3-oxooctacosatetraenoyl-CoA (MNXM145939) + CoA (MNXM727276)
Mass and charge balanced.
Compounds:
- malonyl-CoA (MNXM1106093; chebi:57384), C24H33N7O19P3S, charge -5, SMILES CC(C)(COP(=O)([O-])OP(=O)([O-])OC[C@H]1O[C@@H](N2C=NC3=C2N=CN=C3N)[C@H](O)[C@@H]1OP(=O)([O-])[O-])[C@@H](O)C(=O)NCCC(=O)NCCSC(=O)CC(=O)[O-]
- (11Z,14Z,17Z,20Z)-hexacosatetraenoyl-CoA (MNXM145935; chebi:74282), C47H74N7O17P3S, charge -4, SMILES CCCCC/C=C\C/C=C\C/C=C\C/C=C\CCCCCCCCCC(=O)SCCNC(=O)CCNC(=O)[C@H](O)C(C)(C)COP(=O)([O-])OP(=O)([O-])OC[C@H]1O[C@@H](N2C=NC3=C2N=CN=C3N)[C@H](O)[C@@H]1OP(=O)([O-])[O-]
- H(+) (MNXM1; mnx:PROTON), H, charge 1, SMILES [H+]
- CO2 (MNXM13; chebi:16526), CO2, charge 0, SMILES O=C=O
- (13Z,16Z,19Z,22Z)-3-oxooctacosatetraenoyl-CoA (MNXM145939; chebi:74283), C49H76N7O18P3S, charge -4, SMILES CCCCC/C=C\C/C=C\C/C=C\C/C=C\CCCCCCCCCC(=O)CC(=O)SCCNC(=O)CCNC(=O)[C@H](O)C(C)(C)COP(=O)([O-])OP(=O)([O-])OC[C@H]1O[C@@H](N2C=NC3=C2N=CN=C3N)[C@H](O)[C@@H]1OP(=O)([O-])[O-]
- CoA (MNXM727276; chebi:57287), C21H32N7O16P3S, charge -4, SMILES CC(C)(COP(=O)([O-])OP(=O)([O-])OC[C@H]1O[C@@H](N2C=NC3=C2N=CN=C3N)[C@H](O)[C@@H]1OP(=O)([O-])[O-])[C@@H](O)C(=O)NCCC(=O)NCCS

The same reaction in each source database:
- Rhea 36907: (11Z,14Z,17Z,20Z)-hexacosatetraenoyl-CoA + malonyl-CoA + H(+) = (13Z,16Z,19Z,22Z)-3-oxooctacosatetraenoyl-CoA + CO2 + CoA
